MNXR105178: Carnitine O-palmitoyltransferase

Reaction: (R)-carnitine + Vaccenyl coenzyme A = 4 H(+) + CoA + Vaccenyl carnitine
Mass and charge balanced.
Compounds:
- (R)-carnitine (MNXM1105737; chebi:16347), C7H15NO3, charge 0, SMILES C[N+](C)(C)C[C@H](O)CC(=O)[O-]
- Vaccenyl coenzyme A (MNXM4868; biggM:vacccoa), C39H68N7O17P3S, charge 0, SMILES CCCCCC/C=C\CCCCCCCCCC(=O)SCCN=C(O)CCN=C(O)C(O)C(C)(C)COP(=O)(O)OP(=O)(O)OC[C@H]1O[C@@H](N2C=NC3=C(N)N=CN=C32)[C@H](O)[C@@H]1OP(=O)(O)O
- H(+) (MNXM1; mnx:PROTON), H, charge 1, SMILES [H+]
- CoA (MNXM727276; chebi:57287), C21H32N7O16P3S, charge -4, SMILES CC(C)(COP(=O)([O-])OP(=O)([O-])OC[C@H]1O[C@@H](N2C=NC3=C2N=CN=C3N)[C@H](O)[C@@H]1OP(=O)([O-])[O-])[C@@H](O)C(=O)NCCC(=O)NCCS
- Vaccenyl carnitine (MNXM9222; biggM:vacccrn), C25H47NO4, charge 0, SMILES CCCCCC/C=C/CCCCCCCCCC(=O)OC(CC(=O)[O-])C[N+](C)(C)C

The same reaction in each source database:
- BiGG VACCCPT1 (Carnitine O-palmitoyltransferase): Coenzyme A + Vaccenyl carnitine = L-Carnitine + Vaccenyl coenzyme A
- BiGG VACCCPT2 (Carnitine transferase): L-Carnitine + Vaccenyl coenzyme A = Coenzyme A + Vaccenyl carnitine
